beta-D-galactosyl-(1->4)-N-acetyl-D-glucosamine + GDP-beta-L-fucose = beta-D-galactosyl-(1->4)-[alpha-L-fucosyl-(1->3)]-N-acetyl-D-glucosamine + GDP + H(+)
Rhea reaction RHEA:62824

Left side:
- beta-D-galactosyl-(1->4)-N-acetyl-D-glucosamine [β-D-Galp-(1→4)-D-GlcpNAc]: CHEBI:60152; formula C14H25NO11, charge 0; SMILES CC(=O)N[C@H]1C(O)O[C@H](CO)[C@@H](O[C@@H]2O[C@H](CO)[C@H](O)[C@H](O)[C@H]2O)[C@@H]1O
- GDP-beta-L-fucose [GDP-β-L-fucose(2−)]: CHEBI:57273; formula C16H23N5O15P2, charge -2; SMILES C[C@@H]1O[C@H](OP(=O)([O-])OP(=O)([O-])OC[C@H]2O[C@@H](n3cnc4c(=O)[nH]c(N)nc43)[C@H](O)[C@@H]2O)[C@@H](O)[C@H](O)[C@@H]1O
Right side:
- beta-D-galactosyl-(1->4)-[alpha-L-fucosyl-(1->3)]-N-acetyl-D-glucosamine [α-L-Fucp-(1→3)-[β-D-Galp-(1→4)]-D-GlcpNAc]: CHEBI:62287; formula C20H35NO15, charge 0; SMILES CC(=O)N[C@H]1C(O)O[C@H](CO)[C@@H](O[C@@H]2O[C@H](CO)[C@H](O)[C@H](O)[C@H]2O)[C@@H]1O[C@@H]1O[C@@H](C)[C@@H](O)[C@@H](O)[C@@H]1O
- GDP [GDP(3−)]: CHEBI:58189; formula C10H12N5O11P2, charge -3; SMILES Nc1nc2c(ncn2[C@@H]2O[C@H](COP(=O)([O-])OP(=O)([O-])[O-])[C@@H](O)[C@H]2O)c(=O)[nH]1
- H(+) [hydron]: CHEBI:15378; formula H, charge 1; SMILES [H+]
Reaction SMILES (left to right): CC(=O)N[C@H]1C(O)O[C@H](CO)[C@@H](O[C@@H]2O[C@H](CO)[C@H](O)[C@H](O)[C@H]2O)[C@@H]1O.C[C@@H]1O[C@H](OP(=O)([O-])OP(=O)([O-])OC[C@H]2O[C@@H](N3/C=N\C4=C3N=C(N)NC4=O)[C@H](O)[C@@H]2O)[C@@H](O)[C@H](O)[C@@H]1O>>CC(=O)N[C@H]1C(O)O[C@H](CO)[C@@H](O[C@@H]2O[C@H](CO)[C@H](O)[C@H](O)[C@H]2O)[C@@H]1O[C@@H]1O[C@@H](C)[C@@H](O)[C@@H](O)[C@@H]1O.NC1=NC2=C(N=CN2[C@@H]2O[C@H](COP(=O)([O-])OP(=O)([O-])[O-])[C@@H](O)[C@H]2O)C(=O)N1.[H+]
Status: approved, chemically balanced.

Enzymes curated in Swiss-Prot (13 proteins, 6 organisms):
- Homo sapiens (Human): FUT3, 3-galactosyl-N-acetylglucosaminide 4-alpha-L-fucosyltransferase FUT3 (P21217; physiological direction left-to-right; experimental; PMID:1977660); FUT6, 4-galactosyl-N-acetylglucosaminide 3-alpha-L-fucosyltransferase FUT6 (P51993; physiological direction left-to-right; experimental; PMID:10728707, PMID:1339443, PMID:1520296, PMID:7650030, PMID:9363434, PMID:9451035); FUT5, 4-galactosyl-N-acetylglucosaminide 3-alpha-L-fucosyltransferase FUT5 (Q11128; physiological direction left-to-right; experimental; PMID:1740457, PMID:7721776, PMID:9737988, PMID:9737989)
- Bos taurus (Bovine): FUT3, 3-galactosyl-N-acetylglucosaminide 4-alpha-L-fucosyltransferase FUT3 (Q11126; physiological direction left-to-right; by similarity)
- Gorilla gorilla gorilla (Western lowland gorilla): FUT6, 4-galactosyl-N-acetylglucosaminide 3-alpha-L-fucosyltransferase FUT6 (Q8HYJ6; physiological direction left-to-right; by similarity); FUT5, 4-galactosyl-N-acetylglucosaminide 3-alpha-L-fucosyltransferase FUT5 (Q8HYJ7; physiological direction left-to-right; by similarity)
- Hylobates lar (Lar gibbon) (White-handed gibbon): FUT5, 4-galactosyl-N-acetylglucosaminide 3-alpha-L-fucosyltransferase FUT5 (Q8HYJ3; physiological direction left-to-right; by similarity)
- Pan troglodytes (Chimpanzee): FUT3, 3-galactosyl-N-acetylglucosaminide 4-alpha-L-fucosyltransferase FUT3 (O19058; physiological direction left-to-right; by similarity); FUT5, 4-galactosyl-N-acetylglucosaminide 3-alpha-L-fucosyltransferase FUT5 (P56433; physiological direction left-to-right; by similarity); FUT6, 4-galactosyl-N-acetylglucosaminide 3-alpha-L-fucosyltransferase FUT6 (P56434; physiological direction left-to-right; by similarity)
- Pongo pygmaeus (Bornean orangutan): FUT5, 4-galactosyl-N-acetylglucosaminide 3-alpha-L-fucosyltransferase FUT5 (Q8HYJ4; physiological direction left-to-right; by similarity); FUT3, 3-galactosyl-N-acetylglucosaminide 4-alpha-L-fucosyltransferase FUT3 (Q8HYJ5; physiological direction left-to-right; by similarity); FUT6, 4-galactosyl-N-acetylglucosaminide 3-alpha-L-fucosyltransferase FUT6 (Q9GKU6; physiological direction left-to-right; by similarity)

Literature: PMID:1977660, PMID:7721776
